Regulon: YtrA regulon
Organism: Clostridium botulinum A str. ATCC 3502
Source: RegPrecise 3
Regulator type: Transcription factor
Size: 4 genes in 1 operons
Method: comparative genomics reconstruction; positions are relative to the first gene's start codon
Biological process: Multidrug resistance; Multidrug efflux; Antibiotic resistance
Regulator family: GntR/Others
Regulator locus tag: CBO2790
Regulog: YtrA - Clostridia-1

Regulated operons:
Operon CBO2791-ytrA-ytrB-ytrC
  Site: AAGTGTATTAGGTGTAGTAGTACACTT at -84 (score 6.9)
  CBO2791: Teicoplanin resistance protein
  ytrA (CBO2790): Transcriptional regulator, GntR family
  ytrB (CBO2789): ABC-type transport system, ATPase component
  ytrC (CBO2788): ABC-type transport system, permease component
